L-methionine cycle (GO:0033353)
Organism: Schizosaccharomyces pombe
Type: Gene Ontology causal activity model
Gene products: adi1, mde1, mri1, mta1, mta3, utr4

Activities:
1. S-methyl-5-thioadenosine phosphorylase activity, enabled by mta1 [biological aspect of ancestor, evidence: GO_REF:0000002, GO_REF:0000003, GO_REF:0000033, GO_REF:0000116]
   5'-S-methyl-5'-thioadenosine (located in cytosol) => S-methyl-5-thio-alpha-D-ribose 1-phosphate(2-) (located in cytosol) [GO_REF:0000002, GO_REF:0000003, GO_REF:0000033, GO_REF:0000116]
   occurs in: cytosol [GO_REF:0000033, PMID 16823372]
   part of: L-methionine cycle [GO_REF:0000033]

2. S-methyl-5-thioribose-1-phosphate isomerase activity, enabled by mri1 [biological aspect of ancestor, evidence: GO_REF:0000003, GO_REF:0000033, GO_REF:0000116]
   S-methyl-5-thio-alpha-D-ribose 1-phosphate(2-) (located in cytosol) => S-methyl-5-thio-D-ribulose 1-phosphate(2-) (located in cytosol) [GO_REF:0000003, GO_REF:0000033, GO_REF:0000116]
   occurs in: cytosol [PMID 16823372]
   part of: L-methionine cycle [GO_REF:0000033]

3. methylthioribulose 1-phosphate dehydratase activity, enabled by mta3 [biological aspect of ancestor: GO_REF:0000033]
   S-methyl-5-thio-D-ribulose 1-phosphate(2-) (located in cytosol) => 5-(methylsulfanyl)-2,3-dioxopentyl phosphate(2-) (located in cytosol) [GO_REF:0000003, GO_REF:0000033]
   occurs in: cytoplasm [GO_REF:0000033]
   part of: L-methionine cycle [GO_REF:0000033]

4. methylthioribulose 1-phosphate dehydratase activity, enabled by mde1 [biological aspect of ancestor, evidence: GO_REF:0000003, GO_REF:0000033, GO_REF:0000116]
   S-methyl-5-thio-D-ribulose 1-phosphate(2-) (located in cytosol) => 5-(methylsulfanyl)-2,3-dioxopentyl phosphate(2-) (located in cytosol) [GO_REF:0000003, GO_REF:0000033, GO_REF:0000116]
   occurs in: cytosol [PMID 16823372]
   part of: L-methionine cycle [GO_REF:0000002, GO_REF:0000033]

5. acireductone synthase activity, enabled by utr4 [biological aspect of ancestor, evidence: GO_REF:0000003, GO_REF:0000033, GO_REF:0000116]
   5-(methylsulfanyl)-2,3-dioxopentyl phosphate(2-) (located in cytosol) => 1,2-dihydroxy-5-(methylthio)pent-1-en-3-one (located in cytosol) [GO_REF:0000003, GO_REF:0000033, GO_REF:0000116]
   occurs in: cytosol [PMID 16823372]
   part of: L-methionine cycle [GO_REF:0000002, GO_REF:0000033]

6. acireductone dioxygenase [iron(II)-requiring] activity, enabled by adi1 [evidence: GO_REF:0000002, GO_REF:0000003, GO_REF:0000116]
   1,2-dihydroxy-5-(methylthio)pent-1-en-3-one (located in cytosol) => 4-methylthio-2-oxobutanoate (located in cytosol) [GO_REF:0000002, GO_REF:0000003, GO_REF:0000116]
   occurs in: cytosol [PMID 16823372]
   part of: L-methionine cycle [GO_REF:0000002, GO_REF:0000050]